Lipoprotein biosynthesis (diacylglyceryl transfer) in Streptococcus equi subsp. zooepidemicus (strain MGCS10565)

Class: Protein modification

Member: Phosphatidylglycerol--prolipoprotein diacylglyceryl transferase, gene lgt (Sez_1357), UniProt B4U3X6, EC 2.5.1.145
  L-cysteinyl-[prolipoprotein] + a 1,2-diacyl-sn-glycero-3-phospho-(1'-sn-glycerol) = an S-1,2-diacyl-sn-glyceryl-L-cysteinyl-[prolipoprotein] + sn-glycerol 1-phosphate + H(+) [RHEA:56712]
  Location: Cell membrane; Multi-pass membrane protein
  Evidence for the pathway: by sequence model
